One subsystem of OptFlux repository model iVS941, a genome-scale metabolic model of Methanosarcina acetivorans C2A: 1 reaction and 1 gene.
The model file names no subsystems; reactions are grouped by the subsystem or pathway that their identifiers have in BiGG, VMH, KEGG or MetaCyc, so a group may be only a fragment of its pathway.

- CO2 + H2O ⇌ H + Bicarbonate in the cytosol. HCO3 equilibration reaction (EC 4.2.1.1), encoded by MA_RS13190 [MA2536].

Subsystem: Butanoate metabolism